Reactions of EC class 1.21.4 outside named pathways (BKMS-react)

- sarcosine reductase (EC 1.21.4.3): acetyl phosphate + methylamine + thioredoxin disulfide + H2O = N-methylglycine + phosphate + thioredoxin
   note: natural substrates, generic
   ids: KEGG R07227; MetaCyc 1.21.4.3-RXN; BRENDA BR47363
- betaine reductase (EC 1.21.4.4): acetyl phosphate + trimethylamine + thioredoxin disulfide + H2O = betaine + phosphate + thioredoxin
   note: natural substrates, generic
   ids: KEGG R07228; MetaCyc 1.21.4.4-RXN; BRENDA BR47375
- D-proline reductase (EC 1.21.4.1): 5-aminopentanoate + a [PrdC protein with a selenide-sulfide bridge] = D-proline + a [PrdC protein with thiol/selenol residues]
   note: natural substrates, generic
   ids: BRENDA BR43847